Histidine triad nucleotide binding protein 1 (gene HINT1, UniProt A1XEA3, BMDBP02581)

Organism: Bos taurus
Type: enzyme
General function: Nucleotide transport and metabolism

Associated metabolites:
L-Histidine; Acetaminophen